Reaction: (E)-cinnamate (MNXM1371727) + CoA (MNXM727276) = (E)-cinnamoyl-CoA (MNXM1372622)
Not balanced or not checked.
Compounds:
- (E)-cinnamate (MNXM1371727; chebi:15669), C9H7O2, charge -1, SMILES O=C([O-])/C=C/C1=CC=CC=C1
- CoA (MNXM727276; chebi:57287), C21H32N7O16P3S, charge -4, SMILES CC(C)(COP(=O)([O-])OP(=O)([O-])OC[C@H]1O[C@@H](N2C=NC3=C2N=CN=C3N)[C@H](O)[C@@H]1OP(=O)([O-])[O-])[C@@H](O)C(=O)NCCC(=O)NCCS
- (E)-cinnamoyl-CoA (MNXM1372622; chebi:57252), C30H38N7O17P3S, charge -4, SMILES CC(C)(COP(=O)([O-])OP(=O)([O-])OC[C@H]1O[C@@H](N2C=NC3=C2N=CN=C3N)[C@H](O)[C@@H]1OP(=O)([O-])[O-])[C@@H](O)C(=O)NCCC(=O)NCCSC(=O)/C=C/C1=CC=CC=C1

The same reaction in each source database:
- ModelSEED: CoA + (E)-Cinnamate = Cinnamoyl-CoA

Names: RXN-2001; reac_681

Source identifiers: ModelSEED rxn30798
MetaNetX MNXR179422
